Caption: (a) Model of VEGF signalling in the glomerulus. VEGF is released by podocytes and acts on VEGF receptors on endothelial cells (EC), causing receptor phosphorylation and signal transduction that is required to maintain endothelial cell integrity and the glomerular filtration barrier. TMA, thrombotic microangiopathy. (b) Targeting the VEGF pathway at a number of levels. Anti-VEGF antibodies and VEGF-trap bind VEGF ligand; anti-VEGF-receptor antibodies block at the level of the receptors, whereas TKIs inhibit intracellular pathways activated by VEGF. TKI, tyrosine kinase inhibitors. Both figures are taken from [] with permission.
Paper: Nephrotoxicity of recent anti-cancer agents. Norbert Lameire. Clin Kidney J. 2014 Feb;7(1):11-22. PMC4389154, F2
Pathway figure: Model of VEGF signalling in the glomerulus
